A KEGG ortholog group

## Reactions catalysed
* 5-Methoxy-2-methyl-3-(all-trans-polyprenyl)benzene-1,4-diol + Reduced acceptor + Oxygen <=> 3-Demethylubiquinol + Acceptor + H2O (R12067)
* 2-Polyprenyl-3-methyl-6-methoxy-1,4-benzoquinone + Reduced acceptor + Oxygen <=> 2-Polyprenyl-3-methyl-5-hydroxy-6-methoxy-1,4-benzoquinone + Acceptor + H2O (R08775)

## Pathways
* Ubiquinone and other terpenoid-quinone biosynthesis (map00130)
* Metabolic pathways (map01100)
* Biosynthesis of secondary metabolites (map01110)
* Biosynthesis of cofactors (map01240)

## Modules
* Ubiquinone biosynthesis, prokaryotes, chorismate (+ polyprenyl-PP) => ubiquinol (M00117)

## Functional classification
* Enzymes > 1. Oxidoreductases > 1.14  Acting on paired donors, with incorporation or reduction of molecular oxygen > 1.14.99  Miscellaneous > 1.14.99.60  this ortholog

This ortholog is 3-demethoxyubiquinol 3-hydroxylase.
KEGG ortholog K03184
Symbol: ubiF
EC: 1.14.99.60

## Genes in model organisms
* Escherichia coli K-12 MG1655: ubiF

## Cross-references
* COG: COG0654
* GO: 0008682

## References
* Kwon O et al. Ubiquinone (coenzyme Q) biosynthesis in Escherichia coli: identification of the ubiF gene. FEMS Microbiol Lett 186:157-61 (2000) doi:10.1111/j.1574-6968.2000.tb09097.x
